Respiration in an organism that the file does not name
Subsystem of OptFlux repository model Nmb_iTM560, a genome-scale metabolic model of an organism that the file does not name. It holds 2 reactions and 1 gene.
The model file names no subsystems; reactions are grouped by the subsystem or pathway that their identifiers have in BiGG, VMH, KEGG or MetaCyc, so a group may be only a fragment of its pathway.

1. PPK2r
   ATP C10H12N5O13P3 + Diphosphate ⇌ ADP C10H12N5O10P2 + Inorganic triphosphate  (cytosol)
   Genes: NMB1900

2. PPKr
   ATP C10H12N5O13P3 + Phosphate ⇌ ADP C10H12N5O10P2 + Diphosphate  (cytosol)
   Genes: NMB1900